MNXR164018: reaction in the MetaNetX namespace

Reaction: S-adenosyl-L-homocysteine + H(+) + an N,N-dimethylornithine lipid = S-adenosyl-L-methionine + an N-methylornithine lipid
Mass and charge balanced.
Compounds:
- S-adenosyl-L-homocysteine (MNXM1102167; chebi:57856), C14H20N6O5S, charge 0, SMILES NC1=NC=NC2=C1N=CN2[C@@H]1O[C@H](CSCC[C@H]([NH3+])C(=O)[O-])[C@@H](O)[C@H]1O
- H(+) (MNXM1; mnx:PROTON), H, charge 1, SMILES [H+]
- an N,N-dimethylornithine lipid (MNXM743959; metacycM:NN-Dimethyl-Ornithine-Lipid), C13H22N2O5*2, charge 0, SMILES [*]CC(=O)O[C@H](C[*])CC(=O)N[C@@H](CCC[NH+](C)C)C(=O)[O-]
- S-adenosyl-L-methionine (MNXM1363767; chebi:59789), C15H23N6O5S, charge 1, SMILES C[S+](CC[C@H]([NH3+])C(=O)[O-])C[C@H]1O[C@@H](N2C=NC3=C2N=CN=C3N)[C@H](O)[C@@H]1O
- an N-methylornithine lipid (MNXM743952; metacycM:N-Methyl-Ornithine-Lipid), C12H20N2O5*2, charge 0, SMILES [*]CC(=O)O[C@H](C[*])CC(=O)N[C@@H](CCC[NH2+]C)C(=O)[O-]

The same reaction in each source database:
- MetaCyc RXN-18675: S-adenosyl-L-methionine + an N-methylornithine lipid => S-adenosyl-L-homocysteine + an N,N-dimethylornithine lipid + H+
